ELOVL6 (Homo sapiens): relations recorded in KEGG
These relations were computed from reaction records, so a cited paper may support only one of the underlying steps.

ELOVL6 catalyses a step that follows the step catalysed by AANAT; AASDHPPT; ACAA2 [PMID 6361812, 8132483, 14598172, 20195903, 20490924]; ACAT1; ACOT12; ACSM5; ACSS2; AKR1B10; ALAS1; ALAS2; ALDH6A1; ASAH1; AWAT2; CERS1; CES5A; CHAT; COASY; CPT1A [PMID 44, 3955080, 6361812, 7551818, 7977144, 8132483 and 31 more]; CPT1B [PMID 44, 3955080, 6361812, 7551818, 7977144, 8132483 and 31 more]; CPT1C [PMID 44, 3955080, 6361812, 7551818, 7977144, 8132483 and 31 more]; CPT2 [PMID 44, 3955080, 6361812, 7551818, 7977144, 8132483 and 31 more]; DLAT; DLD; DLST; GCAT.
ELOVL6 catalyses a step that follows the step catalysed by GNPAT; GNPNAT1; GPAT3; HGSNAT; HIBCH; JMJD7-PLA2G4B; LIPT2; LPCAT2; LPCAT3; LPCAT4; LPGAT1; MBOAT1; MBOAT7; NAGS; NAT1; NAT2; OGDH; OGDHL; PAFAH2; PDHB; PIGW; PLA2G10; PLA2G12A; PLA2G12B; PLA2G1B.
ELOVL6 catalyses a step that follows the step catalysed by PLA2G2A; PLA2G2C; PLA2G2D; PLA2G2E; PLA2G2F; PLA2G3; PLA2G4A; PLA2G4B; PLA2G4E; PLA2G5; PLA2G6; PLB1; SAT2; SCP2; SLC27A5; SOAT1; SPTLC1; SUCLA2; SUCLG1; SUCLG2; TAFAZZIN.
ELOVL6 catalyses a step that precedes the step catalysed by AACS [PMID 7061490, 11567032, 12623130, 19505953, 20102333, 20937905 and 2 more]; AANAT; AASDHPPT [PMID 11286508, 12815048, 19505953, 20937905, 21959040]; ACAA2 [PMID 11567032, 18371312]; ACAT1 [PMID 5725512, 11567032, 17371050]; ACSM5 [PMID 11567032]; ACSS2 [PMID 10843999, 11567032, 19505953, 20937905, 21959040]; AKR1B10; ALAS1; ALAS2; ALDH6A1 [PMID 1527093, 10947204, 11567032]; ASAH1; AWAT2; CERS1; CES5A; COASY; CPT1A [PMID 6361812, 8132483, 9691089, 11567032, 14598172, 18175080 and 1 more]; CPT1B [PMID 6361812, 8132483, 9344464, 11567032, 14598172, 18175080 and 1 more]; CPT1C [PMID 6361812, 8132483, 11567032, 14598172, 18175080, 20591710]; CPT2 [PMID 1528846, 6361812, 8132483, 11567032, 14598172, 18175080 and 1 more]; DLAT; DLD [PMID 2365818, 3718468, 9621512, 11567032]; DLST; GCAT; GPAT3.
ELOVL6 catalyses a step that precedes the step catalysed by HIBCH; JMJD7-PLA2G4B; LIPT2; LPCAT2; LPCAT4; NAGS; OGDH; OGDHL; PAFAH2; PDHB; PIGW; PLA2G10; PLA2G12A; PLA2G12B; PLA2G1B; PLA2G2A; PLA2G2C; PLA2G2D; PLA2G2E; PLA2G2F; PLA2G3; PLA2G4A; PLA2G4B; PLA2G4E; PLA2G5.
ELOVL6 catalyses a step that precedes the step catalysed by PLA2G6; PLB1; SAT2; SCP2 [PMID 10706581, 11567032]; SLC27A5 [PMID 10479480, 10749848, 11567032, 11980911, 19505953, 20937905 and 1 more]; SOAT1; SPTLC1; SUCLA2; SUCLG1; SUCLG2.